Data on one enzyme class from the literature (BRENDA) (part 2 of 2)
Reaction: UDP-N-acetylglucosamine + Mur2Ac(oyl-L-Ala-gamma-D-Glu-L-Lys-D-Ala-D-Ala)-diphosphoundecaprenol = UDP + GlcNAc-(1->4)-Mur2Ac(oyl-L-Ala-gamma-D-Glu-L-Lys-D-Ala-D-Ala)-diphosphoundecaprenol

Brown, K.; Vial, S.C.; Dedi, N.; Westcott, J.; Scally, S.; Bugg, T.D.; Charlton, P.A.; Cheetham, G.M. Crystal structure of the Pseudomonas aeruginosa MurG:UDP-GlcNAc substrate complex (2013), Protein Pept. Lett., 20, 1002-1008.
Organisms: Pseudomonas aeruginosa
Function: large-scale conformational change in the relative orientations of the N- and C-terminal domains, which has the effect of widening the cofactor binding site and displacing the UDP-GlcNAc donor; physiological function (MurG is an essential bacterial glycosyltransferase enzyme in Pseudomonas aeruginosa performing one of the key membrane steps of peptidoglycan synthesis catalyzing the transfer of N-acetyl glucosamine (GlcNAc) from its donor substrate, UDP-GlcNAc, to the acceptor substrate Lipid I)
Subunits: structure comparison with the MurG enzyme from Escherichia coli, overview
Crystal structure: complex of MurG with UDP-GlcNAc, X-ray diffraction structure determination and analysis

Mann, P.A.; Mueller, A.; Xiao, L.; Pereira, P.M.; Yang, C.; Ho Lee, S.; Wang, H.; Trzeciak, J.; Schneeweis, J.; Dos Santos, M.M.; Murgolo, N.; She, X.; Gill, C.; Balibar, C.J.; Labroli, M.; Su, J.; Flattery, A.; Sherborne, B.; Maier, R.; Tan, C.M.; Black, T.; Onder, K.; Kargman, S.; Monsma, F.J.; Pinho, M.G.; Schneider, T.; Roemer, T. Murgocil is a highly bioactive staphylococcal-specific inhibitor of the peptidoglycan glycosyltransferase enzyme MurG (2013), ACS Chem. Biol., 8, 2442-2451.
Organisms: Staphylococcus aureus
Inhibitors (-): beta-lactam potentiation screening to identify small molecules that augment the activity of beta-lactams against methicillin-resistant Staphylococcus aureus (MRSA), mechanistic characterization of a compound termed murgocil. Chemical synergy and cidality is achieved between murgocil and the beta-lactam imipenem mediated through MurG-dependent localization of penicillin-binding protein PBP2 to the division septum; murgocil (a highly bioactive staphylococcal-specific inhibitor of intracellular membrane-associated enzyme MurG)
Localisation: membrane (intracellular membrane-associated)

Gifford, S.M.; Meyer, P. Enzyme function is regulated by its localization (2015), Comput. Biol. Chem., 59 Pt B, 113-122.
Organisms: Bacillus subtilis
Function: malfunction (point mutations in a MurG helical causes severe sporulation defects, but does not affect localization nor cause detectable defects during exponential growth. In strains in which the cardiolipin-synthesizing genes are deleted, MurG levels are diminished at the forespore, but MurG localization during sporulation is rescued by external addition of purified cardiolipin. During sporulation, lack of MurG localization heavily affects engulfment dynamics and sporulation efficiency, indicating a defect in MurG enzymatic activity linked to its diffuse localization); physiological function (the glycosyltransferase MurG is necessary for cell wall synthesis at the spore during sporulation in the bacterium Bacillus subtilis. The enzyme localization is a critical factor in the regulation of proper enzyme function and catalysis)
Localisation: cell septum (during exponential growth, MurG localizes to septa of Bacillus subtilis, a zone of active peptidoglycan synthesis, and its N-terminal amphipathic helix is dispensable); forespore; membrane (the enzyme localization to the membrane depends on the phospholipid cardiolipin)
Variants: F77E (site-directed mutagenesis, the mutant shows unaltered localization and cell growth comared to wild-type. Lipid II synthesis might be totally abrogated in mutant F77E explaining why the mutant is blocked in septation, cell wall synthesis is necessary for engulfment); none of the point mutations shows lethality and cells expressing MurG-GFP point mutants grow normally in absence of the wild-type murG allele; S67E (site-directed mutagenesis, the mutant shows unaltered localization and cell growth comared to wild-type); V74E (site-directed mutagenesis, the mutant shows unaltered localization and cell growth comared to wild-type. Lipid II synthesis might be totally abrogated in mutant V74E explaining why the mutant is blocked in septation, cell wall synthesis is necessary for engulfment); V81E (site-directed mutagenesis, the mutant shows unaltered localization and cell growth comared to wild-type)
Cloning: gene murG, expression of C-terminal YFP-tagged enzyme in a murG-deficient strain of Bacillus subtilis

Egan, A.J.; Biboy, J.; vant Veer, I.; Breukink, E.; Vollmer, W. Activities and regulation of peptidoglycan synthases (2015), Philos. Trans. R. Soc. Lond. B Biol. Sci., 370, 20150031.
Organisms: Escherichia coli, Micrococcus flavus
Natural substrates and products: UDP-N-acetylglucosamine + Mur2Ac(oyl-L-Ala-gamma-D-Glu-L-Lys-D-Ala-D-Ala)-diphosphoundecaprenol -> UDP + GlcNAc-(1->4)-Mur2Ac(oyl-L-Ala-gamma-D-Glu-L-Lys-D-Ala-D-Ala)-diphosphoundecaprenol (lipid I; product: lipid II) [Escherichia coli, Micrococcus flavus]
Substrates and products: UDP-GlcNAc is incorporated into lipid II using GlcNAc. MurG is also able to exchange the GlcNAc of the lipid II head group with GlcNAc of UDPGlcNAc, a simple exchange reaction [Escherichia coli, Micrococcus flavus]
Function: physiological function (the biochemical production of lipid II requires four components, the lipid carrier undecaprenyl phosphate, UDP-MurNAc-pentapeptide, UDP-GlcNAc and the enzymes catalysing the formation of lipid II from these substrates, MraY and MurG) [Escherichia coli, Micrococcus flavus]
Localisation: membrane [Escherichia coli, Micrococcus flavus]
Temperature optimum: 22 °C (assay at room temperature) [Micrococcus flavus]

Mitachi, K.; Yun, H.; Gillman, C.; Skorupinska-Tudek, K.; Swiezewska, E.; Clemons, W.; Kurosu, M. Substrate tolerance of bacterial glycosyltransferase MurG novel fluorescence-based assays (2019), ACS Infect. Dis., 6, 1501-1516 .
Organisms: Hydrogenivirga sp. 128-5-R1-1, Mycolicibacterium smegmatis, Mycolicibacterium smegmatis ATCC 607
Substrates and products: UDP-N-acetyl-alpha-D-glucosamine + C55-lipid I-Nepsilon-C6-dansyl thiourea -> UDP + C55-lipid II-Nepsilon-C6-dansyl thiourea [Mycolicibacterium smegmatis, Hydrogenivirga sp. 128-5-R1-1, Mycolicibacterium smegmatis ATCC 607]
Inhibitors (-): nikkomycin Z [Hydrogenivirga sp. 128-5-R1-1, Mycolicibacterium smegmatis]; Polyoxin D [Hydrogenivirga sp. 128-5-R1-1, Mycolicibacterium smegmatis]; PyDT-1 [Mycolicibacterium smegmatis]; ramoplanin A2 [Hydrogenivirga sp. 128-5-R1-1, Mycolicibacterium smegmatis]; ristocetin A (strong antimycobacterial MurG inhibitor) [Hydrogenivirga sp. 128-5-R1-1, Mycolicibacterium smegmatis]; ToXa-1 [Mycolicibacterium smegmatis]
IC50: 0.00096 mM for ristocetin A (pH 8.0, 37°C) [Hydrogenivirga sp. 128-5-R1-1]; 0.0014 mM for ristocetin A (pH 8.0, 37°C) [Mycolicibacterium smegmatis]; 0.002 mM for ToXa-1 (pH 8.0, 37°C) [Mycolicibacterium smegmatis]; 0.0035 mM for PyDT-1 (pH 8.0, 37°C) [Mycolicibacterium smegmatis]; 0.0087 mM for nikkomycin Z (pH 8.0, 37°C) [Hydrogenivirga sp. 128-5-R1-1]; 0.0095 mM for nikkomycin Z (pH 8.0, 37°C) [Mycolicibacterium smegmatis]; 0.0224 mM for ramoplanin A2 (pH 8.0, 37°C) [Hydrogenivirga sp. 128-5-R1-1]; 0.0235 mM for ramoplanin A2 (pH 8.0, 37°C) [Mycolicibacterium smegmatis]; 0.0508 mM for Polyoxin D (pH 8.0, 37°C) [Hydrogenivirga sp. 128-5-R1-1]; 0.055 mM for Polyoxin D (pH 8.0, 37°C) [Mycolicibacterium smegmatis]
Specific activity: fluorescence-based assay [Mycolicibacterium smegmatis, Hydrogenivirga sp. 128-5-R1-1]
Function: metabolism (the enzyme is an essential bacterial glycosyltransferase that catalyses the GlcNAc-transformation of lipid I to lipid II during peptidoglycan biosynthesis) [Mycolicibacterium smegmatis, Hydrogenivirga sp. 128-5-R1-1]
Cloning: the murG gene is cloned with an N-terminal His6 tag into a pET33b vector. The plasmid is transformed and expressed in Escherichia coli NiCo21(DE3) competent cells [Mycolicibacterium smegmatis]; the murG gene is cloned with an N-terminal His6 tag into a pET33b vector. The plasmid was transformed and expressed in Escherichia coli NiCo21(DE3) competent cells [Hydrogenivirga sp. 128-5-R1-1]

Nishimoto, M. Large scale production of lacto-N-biose I, a building block of type I human milk oligosaccharides, using sugar phosphorylases (2020), Biosci. Biotechnol. Biochem., 84, 17-24 .
Organisms: Escherichia coli
Inhibitors (-): (5E)-5-[(4-tert-butylphenyl)methylidene]-3-[(4-methylpiperidin-1-yl)methyl]-2-sulfanylidene-1,3-thiazolidin-4-one; (5E)-5-[(5-bromofuran-2-yl)methylidene]-1-(4-chlorophenyl)-1,3-diazinane-2,4,6-trione; 2-[(5Z)-5-(1-benzyl-5-bromo-2-oxo-1,2-dihydro-3H-indol-3-ylidene)-4-oxo-2-sulfanylidene-1,3-thiazolidin-3-yl]ethane-1-sulfonic acid; 3-[[(3E)-3-[[5-(4-bromophenyl)furan-2-yl]methylidene]-2-oxo-5-phenyl-2,3-dihydro-1H-pyrrol-1-yl]methyl]benzoic acid; 5-(3-[(E)-[1-(3-chlorophenyl)-2,4,6-trioxo-1,3-diazinan-5-ylidene]methyl]-2,5-dimethyl-1H-pyrrol-1-yl)benzene-1,3-dicarboxylic acid; 5-([3-[2-(4-tert-butylphenoxy)ethoxy]phenyl]methylidene)-2-sulfanylidene-1,3-diazinane-4,6-dione; [(5E)-5-[(3-bromo-5-chloro-2-hydroxyphenyl)methylidene]-4-oxo-2-sulfanylidene-1,3-thiazolidin-3-yl]acetic acid
IC50: 0.0014 mM for (5E)-5-[(4-tert-butylphenyl)methylidene]-3-[(4-methylpiperidin-1-yl)methyl]-2-sulfanylidene-1,3-thiazolidin-4-one (pH 7.9, temperature not specified in the publication); 0.0014 mM for 5-(3-[(E)-[1-(3-chlorophenyl)-2,4,6-trioxo-1,3-diazinan-5-ylidene]methyl]-2,5-dimethyl-1H-pyrrol-1-yl)benzene-1,3-dicarboxylic acid (pH 7.9, temperature not specified in the publication); 0.0034 mM for [(5E)-5-[(3-bromo-5-chloro-2-hydroxyphenyl)methylidene]-4-oxo-2-sulfanylidene-1,3-thiazolidin-3-yl]acetic acid (pH 7.9, temperature not specified in the publication); 0.0035 mM for 2-[(5Z)-5-(1-benzyl-5-bromo-2-oxo-1,2-dihydro-3H-indol-3-ylidene)-4-oxo-2-sulfanylidene-1,3-thiazolidin-3-yl]ethane-1-sulfonic acid (pH 7.9, temperature not specified in the publication); 0.004 mM for 5-([3-[2-(4-tert-butylphenoxy)ethoxy]phenyl]methylidene)-2-sulfanylidene-1,3-diazinane-4,6-dione (pH 7.9, temperature not specified in the publication); 0.0054 mM for 3-[[(3E)-3-[[5-(4-bromophenyl)furan-2-yl]methylidene]-2-oxo-5-phenyl-2,3-dihydro-1H-pyrrol-1-yl]methyl]benzoic acid (pH 7.9, temperature not specified in the publication); 0.0064 mM for (5E)-5-[(5-bromofuran-2-yl)methylidene]-1-(4-chlorophenyl)-1,3-diazinane-2,4,6-trione (pH 7.9, temperature not specified in the publication)

Amera, G.M.; Khan, R.J.; Pathak, A.; Jha, R.K.; Muthukumaran, J.; Singh, A.K. Screening of promising molecules against MurG as drug target in multi-drug-resistant-Acinetobacter baumannii - insights from comparative protein modeling, molecular docking and molecular dynamics simulation (2019), J. Biomol. Struct. Dyn., 2019, 1-23 .
Organisms: Acinetobacter baumannii, Acinetobacter baumannii AYE
Inhibitors (-): ZINC09186673 [Acinetobacter baumannii]; ZINC09956120 [Acinetobacter baumannii]
Function: drug target (the enzyme is an important and unique drug target in Acinetobacter baumannii since it plays a key role during the synthesis of peptidoglycan and it is not found in Homo sapiens) [Acinetobacter baumannii]
Localisation: plasma membrane [Acinetobacter baumannii]
Application: drug development (the enzyme is an important and unique drug target in Acinetobacter baumannii since it plays a key role during the synthesis of peptidoglycan and it is not found in Homo sapiens. In-silico based exploring of potential lead candidates from the library of natural products for the treatment of Acinetobacter baumannii infections is accomplished with the aid of systematic computational analysis. A 3D model of MurG is predicted using comparative protein modeling approach based on homologous MurG structure from Escherichia coli (strain K12) (PDB ID: 1F0K). Concordance binding site analysis is performed to identify the putative ligand binding sites of optimized MurG model for virtual screening and docking studies against natural compounds subset of Zinc database) [Acinetobacter baumannii]

Enzyme: EC 2.4.1.227: undecaprenyldiphospho-muramoylpentapeptide beta-N-acetylglucosaminyltransferase.
Brown 2013, Protein: murG (Q9HW01)
Brown 2013, Names used: MurG
Mann 2013, Protein: methicillin-resistant
Mann 2013, Names used: MurG; peptidoglycan glycosyltransferase
Gifford 2015, Names used: MurG
Egan 2015, Protein: gene murG [Escherichia coli, Micrococcus flavus]
Egan 2015, Names used: MurG [Escherichia coli, Micrococcus flavus]
Mitachi 2019, Protein: A8US35 [Hydrogenivirga sp. 128-5-R1-1]
Mitachi 2019, Names used: HyMurG [Hydrogenivirga sp. 128-5-R1-1]; MsmegMurG [Mycolicibacterium smegmatis]; MurG [Mycolicibacterium smegmatis, Hydrogenivirga sp. 128-5-R1-1]
Nishimoto 2020, Names used: MurG
Amera 2019, Protein: murG (B0V9F5) [Acinetobacter baumannii, Acinetobacter baumannii AYE]
Amera 2019, Names used: MurG [Acinetobacter baumannii]